Reaction: S-adenosyl-L-homocysteine + (Z)-24-ethylidenelophenol + H(+) = S-adenosyl-L-methionine + 24-methylidenelophenol
Mass and charge balanced.

The same reaction in each source database:
- KEGG: S-Adenosyl-L-methionine + 24-Methylenelophenol <=> S-Adenosyl-L-homocysteine + 24-Ethylidenelophenol
- MetaCyc: S-adenosyl-L-methionine + 24-methylidenelophenol => H+ + (24Z)-24-ethylidenelophenol + S-adenosyl-L-homocysteine
- Rhea: 24-methylidenelophenol + S-adenosyl-L-methionine = (Z)-24-ethylidenelophenol + S-adenosyl-L-homocysteine + H(+)
- ModelSEED: S-Adenosyl-L-methionine + 24-Methylene lophenol = S-Adenosyl-homocysteine + H+ + 24-Ethylidene lophenol

Names: S-adenosyl-L-methionine:24-methylenelophenol C-methyltransferase; 24-methylenelophenol C-24(1)-methyltransferase; 24-methylenelophenol C-241-methyltransferase; 24-methylenesterol C-methyltransferase; R05776; SMT2; 2.1.1.143-RXN.r; 2.1.1.143-RXN.m
EC numbers: 2.1.1.143 (24-methylenesterol C-methyltransferase)
Source identifiers: KEGG R05776, MetaCyc 2.1.1.143-RXN, Rhea 21044, ModelSEED rxn04028, ModelSEED rxn17414, ModelSEED rxn27502
MetaNetX MNXR197950
